enabled by nfe2l2a Drer
Organism: Danio rerio
Type: Gene Ontology causal activity model
Gene products: nfe2l2a

Activities:
1. activity of nfe2l2a [mutant phenotype: PMID 31858786]
   is causally upstream of or within cellular response to oxidative stress [mutant phenotype: PMID 31858786]
Other statements:
- cellular response to oxidative stress
- molecular_function
- nfe2l2a